iEcSMS35_1347: Transport, Outer Membrane Porin (part 1 of 2)
Organism: Escherichia coli SMS-3-5
271 reactions and 7 genes.

1. (R)-Propane-1,2-diol transport via diffusion (extracellular to periplasm) (12PPDRtex)
   (R)-Propane-1,2-diol [extracellular space] <=> (R)-Propane-1,2-diol [periplasm]
   Genes: phoE [EcSMS35_0295] or ompF [EcSMS35_2191] or ompN [EcSMS35_1776] or ompC [EcSMS35_2364]

2. (S)-Propane-1,2-diol transport via diffusion (extracellular to periplasm) (12PPDStex)
   (S)-Propane-1,2-diol [extracellular space] <=> (S)-Propane-1,2-diol [periplasm]
   Genes: phoE [EcSMS35_0295] or ompF [EcSMS35_2191] or ompN [EcSMS35_1776] or ompC [EcSMS35_2364]

3. 23cAMP transport via diffusion (extracellular to periplasm) (23CAMPtex)
   2',3'-Cyclic AMP [extracellular space] <=> 2',3'-Cyclic AMP [periplasm]
   Genes: phoE [EcSMS35_0295] or ompF [EcSMS35_2191] or ompN [EcSMS35_1776] or ompC [EcSMS35_2364]

4. 23cCMP transport via diffusion (extracellular to periplasm) (23CCMPtex)
   2',3'-Cyclic CMP [extracellular space] <=> 2',3'-Cyclic CMP [periplasm]
   Genes: phoE [EcSMS35_0295] or ompF [EcSMS35_2191] or ompN [EcSMS35_1776] or ompC [EcSMS35_2364]

5. 23cGMP transport via diffusion (extracellular to periplasm) (23CGMPtex)
   2',3'-Cyclic GMP [extracellular space] <=> 2',3'-Cyclic GMP [periplasm]
   Genes: phoE [EcSMS35_0295] or ompF [EcSMS35_2191] or ompN [EcSMS35_1776] or ompC [EcSMS35_2364]

6. 23cUMP transport via diffusion (extracellular to periplasm) (23CUMPtex)
   2',3'-Cyclic UMP [extracellular space] <=> 2',3'-Cyclic UMP [periplasm]
   Genes: phoE [EcSMS35_0295] or ompF [EcSMS35_2191] or ompN [EcSMS35_1776] or ompC [EcSMS35_2364]

7. 2,3-diaminopropionate transport via diffusion (23DAPPAtex)
   2,3-diaminopropionate [extracellular space] <=> 2,3-diaminopropionate [periplasm]
   Genes: phoE [EcSMS35_0295] or ompF [EcSMS35_2191] or ompN [EcSMS35_1776] or ompC [EcSMS35_2364]

8. Meso-2,6-Diaminoheptanedioate transport via diffusion (extracellular to periplasm) (26DAHtex)
   Meso-2,6-Diaminoheptanedioate [extracellular space] <=> Meso-2,6-Diaminoheptanedioate [periplasm]
   Genes: phoE [EcSMS35_0295] or ompF [EcSMS35_2191] or ompN [EcSMS35_1776] or ompC [EcSMS35_2364]

9. Dihydroxyphenylacetaldehyde transport via diffusion (extracellular to periplasm) (34dhpactex)
   3,4-Dihydroxyphenylacetaldehyde [extracellular space] <=> 3,4-Dihydroxyphenylacetaldehyde [periplasm]
   Genes: phoE [EcSMS35_0295] or ompF [EcSMS35_2191] or ompN [EcSMS35_1776] or ompC [EcSMS35_2364]

10. 3AMP transport via diffusion (extracellular to periplasm) (3AMPtex)
   3 AMP [extracellular space] <=> 3 AMP [periplasm]
   Genes: phoE [EcSMS35_0295] or ompF [EcSMS35_2191] or ompN [EcSMS35_1776] or ompC [EcSMS35_2364]

11. 3CMP transport via diffusion (extracellular to periplasm) (3CMPtex)
   3 CMP [extracellular space] <=> 3 CMP [periplasm]
   Genes: phoE [EcSMS35_0295] or ompF [EcSMS35_2191] or ompN [EcSMS35_1776] or ompC [EcSMS35_2364]

12. 3GMP transport via diffusion (extracellular to periplasm) (3GMPtex)
   Guanosine 3 phosphate [extracellular space] <=> Guanosine 3 phosphate [periplasm]
   Genes: ompF [EcSMS35_2191] or ompN [EcSMS35_1776] or ompC [EcSMS35_2364] or phoE [EcSMS35_0295]

13. LalaDgluMdap (tripeptide) transport via diffusion (extracellular to periplasm) (3PEPTtex)
   L-alanine-D-glutamate-meso-2,6-diaminoheptanedioate [extracellular space] <=> L-alanine-D-glutamate-meso-2,6-diaminoheptanedioate [periplasm]
   Genes: phoE [EcSMS35_0295] or ompF [EcSMS35_2191] or ompN [EcSMS35_1776] or ompC [EcSMS35_2364]

14. 3UMP transport via diffusion (extracellular to periplasm) (3UMPtex)
   3 UMP [extracellular space] <=> 3 UMP [periplasm]
   Genes: phoE [EcSMS35_0295] or ompF [EcSMS35_2191] or ompN [EcSMS35_1776] or ompC [EcSMS35_2364]

15. 4-hydroxyphenylacetaldehyde transport via diffusion (extracellular to periplasm) (4HOXPACDtex)
   4-Hydroxyphenylacetaldehyde [extracellular space] <=> 4-Hydroxyphenylacetaldehyde [periplasm]
   Genes: phoE [EcSMS35_0295] or ompF [EcSMS35_2191] or ompN [EcSMS35_1776] or ompC [EcSMS35_2364]

16. LalaDgluMdapDala (pentapeptide) transport via diffusion (extracellular to periplasm) (4PEPTtex)
   L-alanine-D-glutamate-meso-2,6-diaminoheptanedioate-D-alanine [extracellular space] <=> L-alanine-D-glutamate-meso-2,6-diaminoheptanedioate-D-alanine [periplasm]
   Genes: phoE [EcSMS35_0295] or ompF [EcSMS35_2191] or ompN [EcSMS35_1776] or ompC [EcSMS35_2364]

17. 5-Dehydro-D-gluconate transport via diffusion (extracellular to periplasm) (5DGLCNtex)
   5-Dehydro-D-gluconate [extracellular space] <=> 5-Dehydro-D-gluconate [periplasm]
   Genes: phoE [EcSMS35_0295] or ompF [EcSMS35_2191] or ompC [EcSMS35_2364] or ompN [EcSMS35_1776]

18. 3-hydroxypropionate transport via diffusion (extracellular to periplasm) (3HPPtex)
   3-Hydroxypropanoate [extracellular space] <=> 3-Hydroxypropanoate [periplasm]
   Genes: ompN [EcSMS35_1776] or ompF [EcSMS35_2191] or ompC [EcSMS35_2364] or phoE [EcSMS35_0295]

19. 5-Methylthio-D-ribose transport via proton diffusion (extracellular to periplasm) (5MTRtex)
   5-Methylthio-D-ribose [extracellular space] <=> 5-Methylthio-D-ribose [periplasm]
   Genes: ompN [EcSMS35_1776] or ompF [EcSMS35_2191] or ompC [EcSMS35_2364] or phoE [EcSMS35_0295]

20. Acetoacetate transport via diffusion (extracellular to periplasm) (ACACtex)
   Acetoacetate [extracellular space] <=> Acetoacetate [periplasm]
   Genes: phoE [EcSMS35_0295] or ompF [EcSMS35_2191] or ompN [EcSMS35_1776] or ompC [EcSMS35_2364]

21. Acetaldehyde transport via diffusion (extracellular to periplasm) (ACALDtex)
   Acetaldehyde [extracellular space] <=> Acetaldehyde [periplasm]
   Genes: phoE [EcSMS35_0295] or ompF [EcSMS35_2191] or ompN [EcSMS35_1776] or ompC [EcSMS35_2364]

22. 4-aminobutyrate transport via diffusion (extracellular to periplasm) (ABUTtex)
   4-Aminobutanoate [extracellular space] <=> 4-Aminobutanoate [periplasm]
   Genes: phoE [EcSMS35_0295] or ompF [EcSMS35_2191] or ompN [EcSMS35_1776] or ompC [EcSMS35_2364]

23. N-acetyl-D-galactosamine 1-phosphate transport via diffusion (extracellular to periplasm) (ACGAL1Ptex)
   N-Acetyl-D-galactosamine 1-phosphate [extracellular space] <=> N-Acetyl-D-galactosamine 1-phosphate [periplasm]
   Genes: phoE [EcSMS35_0295] or ompF [EcSMS35_2191] or ompN [EcSMS35_1776] or ompC [EcSMS35_2364]

24. N-acetyl-D-galactosamine transport via diffusion (extracellular to periplasm) (ACGALtex)
   N-Acetyl-D-galactosamine [extracellular space] <=> N-Acetyl-D-galactosamine [periplasm]
   Genes: phoE [EcSMS35_0295] or ompF [EcSMS35_2191] or ompN [EcSMS35_1776] or ompC [EcSMS35_2364]

25. N-acetyl-D-glucosamine 1-phosphate transport via diffusion (extracellular to periplasm) (ACGAM1Ptex)
   N-Acetyl-D-glucosamine 1-phosphate [extracellular space] <=> N-Acetyl-D-glucosamine 1-phosphate [periplasm]
   Genes: phoE [EcSMS35_0295] or ompF [EcSMS35_2191] or ompN [EcSMS35_1776] or ompC [EcSMS35_2364]

26. N-Acetyl-D-glucosamine transport via diffusion (extracellular to periplasm) (ACGAtex)
   N-Acetyl-D-glucosamine [extracellular space] <=> N-Acetyl-D-glucosamine [periplasm]
   Genes: phoE [EcSMS35_0295] or ompF [EcSMS35_2191] or ompN [EcSMS35_1776] or ompC [EcSMS35_2364]

27. O-Acetyl-L-serine transport via diffusion (extracellular to periplasm) (ACSERtex)
   O-Acetyl-L-serine [extracellular space] <=> O-Acetyl-L-serine [periplasm]
   Genes: ompN [EcSMS35_1776] or ompC [EcSMS35_2364] or phoE [EcSMS35_0295] or ompF [EcSMS35_2191]

28. Acetate transport via diffusion (extracellular to periplasm) (ACtex)
   Acetate [extracellular space] <=> Acetate [periplasm]
   Genes: phoE [EcSMS35_0295] or ompF [EcSMS35_2191] or ompN [EcSMS35_1776] or ompC [EcSMS35_2364]

29. Adenine transport via diffusion (extracellular to periplasm) (ADEtex)
   Adenine [extracellular space] <=> Adenine [periplasm]
   Genes: phoE [EcSMS35_0295] or ompF [EcSMS35_2191] or ompN [EcSMS35_1776] or ompC [EcSMS35_2364]

30. N-acetyl-D-mannosamine transport via diffusion (extracellular to periplasm) (ACMANAtex)
   N-Acetyl-D-mannosamine [extracellular space] <=> N-Acetyl-D-mannosamine [periplasm]
   Genes: phoE [EcSMS35_0295] or ompF [EcSMS35_2191] or ompN [EcSMS35_1776] or ompC [EcSMS35_2364]

31. N-acetylmuramate transport via diffusion (extracellular to periplasm) (ACMUMtex)
   N-Acetylmuramate [extracellular space] => N-Acetylmuramate [periplasm]
   Genes: phoE [EcSMS35_0295] or ompF [EcSMS35_2191] or ompN [EcSMS35_1776] or ompC [EcSMS35_2364]

32. Agmatine transport via diffusion (extracellular to periplasm) (AGMtex)
   Agmatine [extracellular space] <=> Agmatine [periplasm]
   Genes: phoE [EcSMS35_0295] or ompF [EcSMS35_2191] or ompN [EcSMS35_1776] or ompC [EcSMS35_2364]

33. Alpha-ketoglutarate transport via diffusion (extracellular to periplasm) (AKGtex)
   2-Oxoglutarate [extracellular space] <=> 2-Oxoglutarate [periplasm]
   Genes: phoE [EcSMS35_0295] or ompF [EcSMS35_2191] or ompN [EcSMS35_1776] or ompC [EcSMS35_2364]

34. D-alanyl-D-alanine (DalaDala) transport via diffusion (extracellular to periplasm) (ALAALAtex)
   D-Alanyl-D-alanine [extracellular space] <=> D-Alanyl-D-alanine [periplasm]
   Genes: phoE [EcSMS35_0295] or ompF [EcSMS35_2191] or ompN [EcSMS35_1776] or ompC [EcSMS35_2364]

35. AMP transport via diffusion (extracellular to periplasm) (AMPtex)
   AMP [extracellular space] <=> AMP [periplasm]
   Genes: ompC [EcSMS35_2364] or ompF [EcSMS35_2191] or ompN [EcSMS35_1776] or phoE [EcSMS35_0295]

36. L-arabinose transport via diffusion (extracellular to periplasm) (ARBtex)
   L-Arabinose [extracellular space] <=> L-Arabinose [periplasm]
   Genes: phoE [EcSMS35_0295] or ompF [EcSMS35_2191] or ompN [EcSMS35_1776] or ompC [EcSMS35_2364]

37. L-alanine transport via diffusion (extracellular to periplasm) (ALAtex)
   L-Alanine [extracellular space] <=> L-Alanine [periplasm]
   Genes: phoE [EcSMS35_0295] or ompF [EcSMS35_2191] or ompN [EcSMS35_1776] or ompC [EcSMS35_2364]

38. GlcNAc-anhMurNAc transport via diffusion (extracellular to periplasm) (ANHGMtex)
   N-Acetyl-D-glucosamine(anhydrous)N-Acetylmuramic acid [extracellular space] <=> N-Acetyl-D-glucosamine(anhydrous)N-Acetylmuramic acid [periplasm]
   Genes: phoE [EcSMS35_0295] or ompF [EcSMS35_2191] or ompN [EcSMS35_1776] or ompC [EcSMS35_2364]

39. Allantoin transport via diffusion (extracellular to periplasm) (ALLTNtex)
   Allantoin [extracellular space] <=> Allantoin [periplasm]
   Genes: phoE [EcSMS35_0295] or ompF [EcSMS35_2191] or ompN [EcSMS35_1776] or ompC [EcSMS35_2364]

40. Allose transport via diffusion (extracellular to periplasm) (ALLtex)
   D-Allose [extracellular space] <=> D-Allose [periplasm]
   Genes: phoE [EcSMS35_0295] or ompF [EcSMS35_2191] or ompN [EcSMS35_1776] or ompC [EcSMS35_2364]

41. Beta-alanine transport via diffusion (extracellular to periplasm) (BALAtex)
   Beta-Alanine [extracellular space] <=> Beta-Alanine [periplasm]
   Genes: phoE [EcSMS35_0295] or ompF [EcSMS35_2191] or ompN [EcSMS35_1776] or ompC [EcSMS35_2364]

42. Biotin transport via diffusion (extracellular to periplasm) (BTNtex)
   Biotin [extracellular space] <=> Biotin [periplasm]
   Genes: ompC [EcSMS35_2364] or ompN [EcSMS35_1776] or phoE [EcSMS35_0295] or ompF [EcSMS35_2191]

43. Arbutin transport via diffusion (extracellular to periplasm) (ARBTtex)
   Arbutin [extracellular space] => Arbutin [periplasm]
   Genes: ompC [EcSMS35_2364] or ompN [EcSMS35_1776] or phoE [EcSMS35_0295] or ompF [EcSMS35_2191]

44. Butanesulfonate transport via diffusion (extracellular to periplasm) (BUTSO3tex)
   Butanesulfonate [extracellular space] <=> Butanesulfonate [periplasm]
   Genes: phoE [EcSMS35_0295] or ompF [EcSMS35_2191] or ompN [EcSMS35_1776] or ompC [EcSMS35_2364]

45. Butyrate transport via diffusion (extracellular to periplasm) (BUTtex)
   Butyrate (n-C4:0) [extracellular space] <=> Butyrate (n-C4:0) [periplasm]
   Genes: phoE [EcSMS35_0295] or ompF [EcSMS35_2191] or ompN [EcSMS35_1776] or ompC [EcSMS35_2364]

46. L-Cysteinylglycine transport via diffusion (extracellular to periplasm) (CGLYtex)
   Cys Gly [extracellular space] <=> Cys Gly [periplasm]
   Genes: phoE [EcSMS35_0295] or ompF [EcSMS35_2191] or ompN [EcSMS35_1776] or ompC [EcSMS35_2364]

47. Calcium (Ca+2) transport via diffusion (extracellular to periplasm) (CA2tex), EC 3.6.3.8
   Calcium [extracellular space] <=> Calcium [periplasm]
   Genes: phoE [EcSMS35_0295] or ompF [EcSMS35_2191] or ompN [EcSMS35_1776] or ompC [EcSMS35_2364]

48. Choline transport via diffusion (extracellular to periplasm) (CHLtex)
   Choline [extracellular space] <=> Choline [periplasm]
   Genes: phoE [EcSMS35_0295] or ompF [EcSMS35_2191] or ompN [EcSMS35_1776] or ompC [EcSMS35_2364]

49. Chitobiose transport via diffusion (extracellular to periplasm) (CHTBStex)
   N,N'-diacetylchitobiose [extracellular space] <=> N,N'-diacetylchitobiose [periplasm]
   Genes: ompC [EcSMS35_2364] or ompF [EcSMS35_2191] or ompN [EcSMS35_1776] or phoE [EcSMS35_0295]

50. Citrate transport via diffusion (extracellular to periplasm) (CITtex)
   Citrate [extracellular space] <=> Citrate [periplasm]
   Genes: phoE [EcSMS35_0295] or ompF [EcSMS35_2191] or ompN [EcSMS35_1776] or ompC [EcSMS35_2364]

51. L-arginine transport via diffusion (extracellular to periplasm) (ARGtex)
   L-Arginine [extracellular space] <=> L-Arginine [periplasm]
   Genes: phoE [EcSMS35_0295] or ompF [EcSMS35_2191] or ompN [EcSMS35_1776] or ompC [EcSMS35_2364]

52. Cadmium (Cd+2) transport via diffusion (extracellular to periplasm) (CD2tex)
   Cadmium [extracellular space] <=> Cadmium [periplasm]
   Genes: phoE [EcSMS35_0295] or ompF [EcSMS35_2191] or ompN [EcSMS35_1776] or ompC [EcSMS35_2364]

53. Chloride (Cl-1) transport via diffusion (extracellular to periplasm) (CLtex)
   Chloride [extracellular space] <=> Chloride [periplasm]
   Genes: phoE [EcSMS35_0295] or ompF [EcSMS35_2191] or ompN [EcSMS35_1776] or ompC [EcSMS35_2364]

54. CMP transport via diffusion (extracellular to periplasm) (CMPtex)
   CMP [extracellular space] <=> CMP [periplasm]
   Genes: phoE [EcSMS35_0295] or ompF [EcSMS35_2191] or ompN [EcSMS35_1776] or ompC [EcSMS35_2364]

55. Chloramphenicol transport via diffusion (extracellular to periplasm) (CMtex)
   Chloramphenicol [extracellular space] <=> Chloramphenicol [periplasm]
   Genes: ompN [EcSMS35_1776] or ompC [EcSMS35_2364] or ompF [EcSMS35_2191] or phoE [EcSMS35_0295]

56. CO2 transport via diffusion (extracellular to periplasm) (CO2tex)
   CO2 [extracellular space] <=> CO2 [periplasm]
   Genes: phoE [EcSMS35_0295] or ompF [EcSMS35_2191] or ompN [EcSMS35_1776] or ompC [EcSMS35_2364]

57. Cobalt (Co+2) transport via diffusion (extracellular to periplasm) (COBALT2tex)
   Co2+ [extracellular space] <=> Co2+ [periplasm]
   Genes: phoE [EcSMS35_0295] or ompF [EcSMS35_2191] or ompN [EcSMS35_1776] or ompC [EcSMS35_2364]

58. D-cysteine transport via diffusion (extracellular to periplasm) (CYSDtex)
   D-Cysteine [extracellular space] <=> D-Cysteine [periplasm]
   Genes: phoE [EcSMS35_0295] or ompF [EcSMS35_2191] or ompN [EcSMS35_1776] or ompC [EcSMS35_2364]

59. D-carnitine transport via diffusion (extracellular to periplasm) (CRNDtex)
   D-Carnitine [extracellular space] <=> D-Carnitine [periplasm]
   Genes: ompN [EcSMS35_1776] or ompC [EcSMS35_2364] or ompF [EcSMS35_2191] or phoE [EcSMS35_0295]

60. L-carnitine transport via diffusion (extracellular to periplasm) (CRNtex)
   L-Carnitine [extracellular space] <=> L-Carnitine [periplasm]
   Genes: phoE [EcSMS35_0295] or ompF [EcSMS35_2191] or ompN [EcSMS35_1776] or ompC [EcSMS35_2364]

61. L-cysteine transport via diffusion (extracellular to periplasm) (CYStex)
   L-Cysteine [extracellular space] <=> L-Cysteine [periplasm]
   Genes: phoE [EcSMS35_0295] or ompF [EcSMS35_2191] or ompN [EcSMS35_1776] or ompC [EcSMS35_2364]

62. Cytosine transport via diffusion (extracellular to periplasm) (CSNtex)
   Cytosine [extracellular space] <=> Cytosine [periplasm]
   Genes: phoE [EcSMS35_0295] or ompF [EcSMS35_2191] or ompN [EcSMS35_1776] or ompC [EcSMS35_2364]

63. L-ascorbate transport via diffusion (extracellular to periplasm) (ASCBtex)
   L-Ascorbate [extracellular space] <=> L-Ascorbate [periplasm]
   Genes: phoE [EcSMS35_0295] or ompF [EcSMS35_2191] or ompN [EcSMS35_1776] or ompC [EcSMS35_2364]

64. Copper (Cu+2) transport via diffusion (extracellular to periplasm) (CU2tex)
   Copper [extracellular space] <=> Copper [periplasm]
   Genes: ompC [EcSMS35_2364] or phoE [EcSMS35_0295] or ompF [EcSMS35_2191] or ompN [EcSMS35_1776]

65. Cytidine transport via diffusion (extracellular to periplasm) (CYTDtex)
   Cytidine [extracellular space] <=> Cytidine [periplasm]
   Genes: phoE [EcSMS35_0295] or ompF [EcSMS35_2191] or ompN [EcSMS35_1776] or ompC [EcSMS35_2364]

66. D-lactate transport via diffusion (extracellular to periplasm) (D_LACtex)
   D-Lactate [extracellular space] <=> D-Lactate [periplasm]
   Genes: phoE [EcSMS35_0295] or ompF [EcSMS35_2191] or ompN [EcSMS35_1776] or ompC [EcSMS35_2364]

67. Copper (Cu+1) transport via diffusion (extracellular to periplasm) (CUtex)
   Cu+ [extracellular space] <=> Cu+ [periplasm]
   Genes: phoE [EcSMS35_0295] or ompF [EcSMS35_2191] or ompN [EcSMS35_1776] or ompC [EcSMS35_2364]

68. Cyanide transport via diffusion (extracellular to periplasm) (CYANtex)
   Hydrogen cyanide [extracellular space] <=> Hydrogen cyanide [periplasm]
   Genes: phoE [EcSMS35_0295] or ompF [EcSMS35_2191] or ompN [EcSMS35_1776] or ompC [EcSMS35_2364]

69. Cyanate transport via diffusion (extracellular to periplasm) (CYNTtex)
   Cyanate [extracellular space] <=> Cyanate [periplasm]
   Genes: phoE [EcSMS35_0295] or ompF [EcSMS35_2191] or ompN [EcSMS35_1776] or ompC [EcSMS35_2364]

70. DCMP transport via diffusion (extracellular to periplasm) (DCMPtex)
   DCMP [extracellular space] <=> DCMP [periplasm]
   Genes: phoE [EcSMS35_0295] or ompF [EcSMS35_2191] or ompN [EcSMS35_1776] or ompC [EcSMS35_2364]

71. D-Alanine transport via diffusion (extracellular to periplasm) (DALAtex)
   D-Alanine [extracellular space] <=> D-Alanine [periplasm]
   Genes: phoE [EcSMS35_0295] or ompF [EcSMS35_2191] or ompN [EcSMS35_1776] or ompC [EcSMS35_2364]

72. DAMP transport via diffusion (extracellular to periplasm) (DAMPtex)
   DAMP [extracellular space] <=> DAMP [periplasm]
   Genes: phoE [EcSMS35_0295] or ompF [EcSMS35_2191] or ompN [EcSMS35_1776] or ompC [EcSMS35_2364]

73. 1,5-Diaminopentane transport via diffusion (extracellular to periplasm) (DAPtex)
   1,5-Diaminopentane [extracellular space] <=> 1,5-Diaminopentane [periplasm]
   Genes: phoE [EcSMS35_0295] or ompF [EcSMS35_2191] or ompN [EcSMS35_1776] or ompC [EcSMS35_2364]

74. 2-dehydro-3-deoxy-D-gluconate transport via diffusion (extracellular to periplasm) (DDGLCNtex)
   2-Dehydro-3-deoxy-D-gluconate [extracellular space] <=> 2-Dehydro-3-deoxy-D-gluconate [periplasm]
   Genes: ompF [EcSMS35_2191] or ompN [EcSMS35_1776] or ompC [EcSMS35_2364] or phoE [EcSMS35_0295]

75. DGMP transport via diffusion (extracellular to periplasm) (DGMPtex)
   DGMP [extracellular space] <=> DGMP [periplasm]
   Genes: phoE [EcSMS35_0295] or ompF [EcSMS35_2191] or ompN [EcSMS35_1776] or ompC [EcSMS35_2364]

76. Deoxyguanosine transport via diffusion (extracellular to periplasm) (DGSNtex)
   Deoxyguanosine [extracellular space] <=> Deoxyguanosine [periplasm]
   Genes: phoE [EcSMS35_0295] or ompF [EcSMS35_2191] or ompN [EcSMS35_1776] or ompC [EcSMS35_2364]

77. Decanoate transport via diffusion (extracellular to periplasm) (DCAtex)
   Decanoate (n-C10:0) [extracellular space] <=> Decanoate (n-C10:0) [periplasm]
   Genes: phoE [EcSMS35_0295] or ompF [EcSMS35_2191] or ompN [EcSMS35_1776] or ompC [EcSMS35_2364]

78. Dihydroxyacetone transport via diffusion (extracellular to periplasm) (DHAtex)
   Dihydroxyacetone [extracellular space] <=> Dihydroxyacetone [periplasm]
   Genes: phoE [EcSMS35_0295] or ompF [EcSMS35_2191] or ompN [EcSMS35_1776] or ompC [EcSMS35_2364]

79. L-asparagine transport via diffusion (extracellular to periplasm) (ASNtex)
   L-Asparagine [extracellular space] <=> L-Asparagine [periplasm]
   Genes: phoE [EcSMS35_0295] or ompF [EcSMS35_2191] or ompN [EcSMS35_1776] or ompC [EcSMS35_2364]

80. Dimethyl sulfoxide transport via diffusion (extracellular to periplasm) (DMSOtex)
   Dimethyl sulfoxide [extracellular space] <=> Dimethyl sulfoxide [periplasm]
   Genes: phoE [EcSMS35_0295] or ompF [EcSMS35_2191] or ompN [EcSMS35_1776] or ompC [EcSMS35_2364]

81. Dimethyl sulfide transport via diffusion (extracellular to periplasm) (DMStex)
   Dimethyl sulfide [extracellular space] <=> Dimethyl sulfide [periplasm]
   Genes: phoE [EcSMS35_0295] or ompF [EcSMS35_2191] or ompN [EcSMS35_1776] or ompC [EcSMS35_2364]

82. Dopamine transport via diffusion (extracellular to periplasm) (DOPAtex)
   Dopamine [extracellular space] <=> Dopamine [periplasm]
   Genes: phoE [EcSMS35_0295] or ompF [EcSMS35_2191] or ompN [EcSMS35_1776] or ompC [EcSMS35_2364]

83. Doxorubicin transport via diffusion (extracellular to periplasm) (DOXRBCNtex)
   Doxorubicin [extracellular space] <=> Doxorubicin [periplasm]
   Genes: ompN [EcSMS35_1776] or ompC [EcSMS35_2364] or ompF [EcSMS35_2191] or phoE [EcSMS35_0295]

84. Arsenite transport via diffusion (extracellular to periplasm) (ASO3tex)
   Arsenite [extracellular space] <=> Arsenite [periplasm]
   Genes: phoE [EcSMS35_0295] or ompF [EcSMS35_2191] or ompN [EcSMS35_1776] or ompC [EcSMS35_2364]

85. D-serine transport via diffusion (extracellular to periplasm) (DSERtex)
   D-Serine [extracellular space] <=> D-Serine [periplasm]
   Genes: phoE [EcSMS35_0295] or ompF [EcSMS35_2191] or ompN [EcSMS35_1776] or ompC [EcSMS35_2364]

86. DTMP transport via diffusion (extracellular to periplasm) (DTMPtex)
   DTMP [extracellular space] <=> DTMP [periplasm]
   Genes: phoE [EcSMS35_0295] or ompF [EcSMS35_2191] or ompN [EcSMS35_1776] or ompC [EcSMS35_2364]

87. DUMP transport via diffusion (extracellular to periplasm) (DUMPtex)
   DUMP [extracellular space] <=> DUMP [periplasm]
   Genes: phoE [EcSMS35_0295] or ompF [EcSMS35_2191] or ompN [EcSMS35_1776] or ompC [EcSMS35_2364]

88. DIMP transport via diffusion (extracellular to periplasm) (DIMPtex)
   DIMP C10H12N4O7P [extracellular space] <=> DIMP C10H12N4O7P [periplasm]
   Genes: phoE [EcSMS35_0295] or ompF [EcSMS35_2191] or ompN [EcSMS35_1776] or ompC [EcSMS35_2364]

89. Deoxyinosine transport via diffusion (extracellular to periplasm) (DINStex)
   Deoxyinosine [extracellular space] <=> Deoxyinosine [periplasm]
   Genes: phoE [EcSMS35_0295] or ompF [EcSMS35_2191] or ompN [EcSMS35_1776] or ompC [EcSMS35_2364]

90. Ethanolamine transport via diffusion (extracellular) (ETHAtex)
   Ethanolamine [extracellular space] <=> Ethanolamine [periplasm]
   Genes: phoE [EcSMS35_0295] or ompF [EcSMS35_2191] or ompN [EcSMS35_1776] or ompC [EcSMS35_2364]

91. Ethanesulfonate transport via diffusion (extracellular to periplasm) (ETHSO3tex)
   Ethanesulfonate [extracellular space] <=> Ethanesulfonate [periplasm]
   Genes: phoE [EcSMS35_0295] or ompF [EcSMS35_2191] or ompN [EcSMS35_1776] or ompC [EcSMS35_2364]

92. Ethanol transport via diffusion (extracellular to periplasm) (ETOHtex)
   Ethanol [extracellular space] <=> Ethanol [periplasm]
   Genes: phoE [EcSMS35_0295] or ompF [EcSMS35_2191] or ompN [EcSMS35_1776] or ompC [EcSMS35_2364]

93. Fructose 6-phosphate transport via diffusion (extracellular to periplasm) (F6Ptex)
   D-Fructose 6-phosphate [extracellular space] <=> D-Fructose 6-phosphate [periplasm]
   Genes: phoE [EcSMS35_0295] or ompF [EcSMS35_2191] or ompN [EcSMS35_1776] or ompC [EcSMS35_2364]

94. Formaldehyde transport via diffusion (extracellular to periplasm) (FALDtex)
   Formaldehyde [extracellular space] <=> Formaldehyde [periplasm]
   Genes: phoE [EcSMS35_0295] or ompF [EcSMS35_2191] or ompN [EcSMS35_1776] or ompC [EcSMS35_2364]

95. Iron (III) transport via diffusion (extracellular to periplasm) (FE3tex)
   Iron (Fe3+) [extracellular space] <=> Iron (Fe3+) [periplasm]
   Genes: phoE [EcSMS35_0295] or ompF [EcSMS35_2191] or ompN [EcSMS35_1776] or ompC [EcSMS35_2364]

96. Iron (II) transport via diffusion (extracellular to periplasm) (FE2tex)
   Fe2+ [extracellular space] <=> Fe2+ [periplasm]
   Genes: phoE [EcSMS35_0295] or ompF [EcSMS35_2191] or ompN [EcSMS35_1776] or ompC [EcSMS35_2364]

97. L-aspartate transport via diffusion (extracellular to periplasm) (ASPtex)
   L-Aspartate [extracellular space] <=> L-Aspartate [periplasm]
   Genes: phoE [EcSMS35_0295] or ompF [EcSMS35_2191] or ompN [EcSMS35_1776] or ompC [EcSMS35_2364]

98. Fructoselysine transporter via diffusion (extracellular) (FRULYStex)
   Fructoselysine [extracellular space] <=> Fructoselysine [periplasm]
   Genes: phoE [EcSMS35_0295] or ompF [EcSMS35_2191] or ompN [EcSMS35_1776] or ompC [EcSMS35_2364]

99. D-fructuronate transport via diffusion (extracellular) (FRUURtex)
   D-Fructuronate [extracellular space] <=> D-Fructuronate [periplasm]
   Genes: phoE [EcSMS35_0295] or ompF [EcSMS35_2191] or ompN [EcSMS35_1776] or ompC [EcSMS35_2364]

100. D-fructose transport via diffusion (extracellular to periplasm) (FRUtex)
   D-Fructose [extracellular space] <=> D-Fructose [periplasm]
   Genes: phoE [EcSMS35_0295] or ompF [EcSMS35_2191] or ompN [EcSMS35_1776] or ompC [EcSMS35_2364]

101. L-fucose transport via diffusion (extracellular to periplasm) (FUCtex)
   L-Fucose [extracellular space] <=> L-Fucose [periplasm]
   Genes: phoE [EcSMS35_0295] or ompF [EcSMS35_2191] or ompN [EcSMS35_1776] or ompC [EcSMS35_2364]

102. Fumarate transport via diffusion (extracellular to periplasm) (FUMtex)
   Fumarate [extracellular space] <=> Fumarate [periplasm]
   Genes: phoE [EcSMS35_0295] or ompF [EcSMS35_2191] or ompN [EcSMS35_1776] or ompC [EcSMS35_2364]

103. Fusidic acid transport via diffusion (extracellular to periplasm) (FUSAtex)
   Fusidic acid [extracellular space] <=> Fusidic acid [periplasm]
   Genes: ompN [EcSMS35_1776] or ompC [EcSMS35_2364] or ompF [EcSMS35_2191] or phoE [EcSMS35_0295]

104. D-glucose 1-phosphate transport via diffusion (G1Ptex)
   D-Glucose 1-phosphate [extracellular space] <=> D-Glucose 1-phosphate [periplasm]
   Genes: phoE [EcSMS35_0295] or ompF [EcSMS35_2191] or ompN [EcSMS35_1776] or ompC [EcSMS35_2364]

105. Formate transport via diffusion (extracellular to periplasm) (FORtex)
   Formate [extracellular space] <=> Formate [periplasm]
   Genes: phoE [EcSMS35_0295] or ompF [EcSMS35_2191] or ompN [EcSMS35_1776] or ompC [EcSMS35_2364]

106. Glycero-3-phosphocholine transport via diffusion (extracellular to periplasm) (G3PCtex)
   Sn-Glycero-3-phosphocholine [extracellular space] <=> Sn-Glycero-3-phosphocholine [periplasm]
   Genes: phoE [EcSMS35_0295] or ompF [EcSMS35_2191] or ompN [EcSMS35_1776] or ompC [EcSMS35_2364]

107. Glycero-3-phosphoethanolamine transport via diffusion (extracellular to periplasm) (G3PEtex)
   Sn-Glycero-3-phosphoethanolamine [extracellular space] <=> Sn-Glycero-3-phosphoethanolamine [periplasm]
   Genes: ompF [EcSMS35_2191] or ompN [EcSMS35_1776] or ompC [EcSMS35_2364] or phoE [EcSMS35_0295]

108. Glycerophoglycerol transport via diffusion (extracellular to periplasm) (G3PGtex)
   Glycerophosphoglycerol [extracellular space] <=> Glycerophosphoglycerol [periplasm]
   Genes: phoE [EcSMS35_0295] or ompF [EcSMS35_2191] or ompN [EcSMS35_1776] or ompC [EcSMS35_2364]

109. Glycero-3-phospho-1-inositol transport via diffusion (extracellular to periplasm) (G3PItex)
   Sn-Glycero-3-phospho-1-inositol [extracellular space] <=> Sn-Glycero-3-phospho-1-inositol [periplasm]
   Genes: phoE [EcSMS35_0295] or ompF [EcSMS35_2191] or ompN [EcSMS35_1776] or ompC [EcSMS35_2364]

110. Glucose 6-phosphate transport via diffusion (extracellular to periplasm) (G6Ptex)
   D-Glucose 6-phosphate [extracellular space] <=> D-Glucose 6-phosphate [periplasm]
   Genes: phoE [EcSMS35_0295] or ompF [EcSMS35_2191] or ompN [EcSMS35_1776] or ompC [EcSMS35_2364]

111. D-galactose 1-phosphate transport via diffusion (extracellular to periplasm) (GAL1Ptex)
   Alpha-D-Galactose 1-phosphate [extracellular space] <=> Alpha-D-Galactose 1-phosphate [periplasm]
   Genes: phoE [EcSMS35_0295] or ompF [EcSMS35_2191] or ompN [EcSMS35_1776] or ompC [EcSMS35_2364]

112. Beta D-galactose transport via diffusion (extracellular to periplasm) (GALBDtex)
   Beta D-Galactose [extracellular space] <=> Beta D-Galactose [periplasm]
   Genes: phoE [EcSMS35_0295] or ompF [EcSMS35_2191] or ompN [EcSMS35_1776] or ompC [EcSMS35_2364]

113. Glycerophosphserine transport via diffusion (extracellular to periplasm) (G3PStex)
   Glycerophosphoserine [extracellular space] <=> Glycerophosphoserine [periplasm]
   Genes: phoE [EcSMS35_0295] or ompF [EcSMS35_2191] or ompN [EcSMS35_1776] or ompC [EcSMS35_2364]

114. L-galactonate transport via diffusion (extracellular to periplasm) (GALCTNLtex)
   L-Galactonate [extracellular space] <=> L-Galactonate [periplasm]
   Genes: ompC [EcSMS35_2364] or ompN [EcSMS35_1776] or ompF [EcSMS35_2191] or phoE [EcSMS35_0295]

115. D-galactonate transport via diffusion (extracellular to periplasm) (GALCTNtex)
   D-Galactonate [extracellular space] <=> D-Galactonate [periplasm]
   Genes: phoE [EcSMS35_0295] or ompF [EcSMS35_2191] or ompN [EcSMS35_1776] or ompC [EcSMS35_2364]

116. D-galactarte transport via diffusion (extracellular to periplasm) (GALCTtex)
   D-Galactarate [extracellular space] <=> D-Galactarate [periplasm]
   Genes: phoE [EcSMS35_0295] or ompF [EcSMS35_2191] or ompN [EcSMS35_1776] or ompC [EcSMS35_2364]

117. D-gluconate transport via diffusion (extracellular to periplasm) (GLCNtex)
   D-Gluconate [extracellular space] <=> D-Gluconate [periplasm]
   Genes: phoE [EcSMS35_0295] or ompF [EcSMS35_2191] or ompN [EcSMS35_1776] or ompC [EcSMS35_2364]

118. Galactitol transport via diffusion (extracellular to periplasm) (GALTtex)
   Galactitol [extracellular space] <=> Galactitol [periplasm]
   Genes: phoE [EcSMS35_0295] or ompF [EcSMS35_2191] or ompN [EcSMS35_1776] or ompC [EcSMS35_2364]

119. D-galacturonate transport via diffusion (extracellular to periplasm) (GALURtex)
   D-Galacturonate [extracellular space] <=> D-Galacturonate [periplasm]
   Genes: phoE [EcSMS35_0295] or ompF [EcSMS35_2191] or ompN [EcSMS35_1776] or ompC [EcSMS35_2364]

120. D-glucarate transport via diffusion (extracellular to periplasm) (GLCRtex)
   D-Glucarate [extracellular space] <=> D-Glucarate [periplasm]
   Genes: phoE [EcSMS35_0295] or ompF [EcSMS35_2191] or ompN [EcSMS35_1776] or ompC [EcSMS35_2364]

121. D-glucuronate 1-phosphate transport via diffusion (extracellular to periplasm) (GLCUR1Ptex)
   D-Glucuronate 1-phosphate [extracellular space] <=> D-Glucuronate 1-phosphate [periplasm]
   Genes: phoE [EcSMS35_0295] or ompF [EcSMS35_2191] or ompN [EcSMS35_1776] or ompC [EcSMS35_2364]

122. D-glucuronat transport via diffusion (extracellular to periplasm) (GLCURtex)
   D-Glucuronate [extracellular space] <=> D-Glucuronate [periplasm]
   Genes: phoE [EcSMS35_0295] or ompF [EcSMS35_2191] or ompN [EcSMS35_1776] or ompC [EcSMS35_2364]

123. Glucose transport via diffusion (extracellular to periplasm) (GLCtex_copy1)
   D-Glucose [extracellular space] <=> D-Glucose [periplasm]
   Genes: phoE [EcSMS35_0295] or ompF [EcSMS35_2191] or ompN [EcSMS35_1776] or ompC [EcSMS35_2364]

124. D-galactose transport via diffusion (extracellular to periplasm) (GALtex)
   D-Galactose [extracellular space] <=> D-Galactose [periplasm]
   Genes: phoE [EcSMS35_0295] or ompF [EcSMS35_2191] or ompN [EcSMS35_1776] or ompC [EcSMS35_2364]

125. D-glucosamine 6-phosphate transport via diffusion (extracellular to periplasm) (GAMAN6Ptex)
   D-Glucosamine 6-phosphate [extracellular space] <=> D-Glucosamine 6-phosphate [periplasm]
   Genes: phoE [EcSMS35_0295] or ompF [EcSMS35_2191] or ompN [EcSMS35_1776] or ompC [EcSMS35_2364]

126. D-glucosamine transport via diffusion (extracellular to periplasm) (GAMtex)
   D-Glucosamine [extracellular space] <=> D-Glucosamine [periplasm]
   Genes: phoE [EcSMS35_0295] or ompF [EcSMS35_2191] or ompN [EcSMS35_1776] or ompC [EcSMS35_2364]

127. Gamma-butyrobetaine transport via diffusion (extracellular to periplasm) (GBBTNtex)
   Gamma-butyrobetaine [extracellular space] <=> Gamma-butyrobetaine [periplasm]
   Genes: phoE [EcSMS35_0295] or ompF [EcSMS35_2191] or ompN [EcSMS35_1776] or ompC [EcSMS35_2364]

128. L-glutamine transport via diffusion (extracellular to periplasm) (GLNtex)
   L-Glutamine [extracellular space] <=> L-Glutamine [periplasm]
   Genes: phoE [EcSMS35_0295] or ompF [EcSMS35_2191] or ompN [EcSMS35_1776] or ompC [EcSMS35_2364]

129. GDP transport via diffusion (extracellular to periplasm) (GDPtex)
   GDP [extracellular space] <=> GDP [periplasm]
   Genes: ompN [EcSMS35_1776] or ompC [EcSMS35_2364] or ompF [EcSMS35_2191] or phoE [EcSMS35_0295]

130. Glycine betaine transport via diffusion (extracellular to periplasm) (GLYBtex)
   Glycine betaine [extracellular space] <=> Glycine betaine [periplasm]
   Genes: phoE [EcSMS35_0295] or ompF [EcSMS35_2191] or ompN [EcSMS35_1776] or ompC [EcSMS35_2364]

131. Glycerol-2-phosphate transport via diffusion (extracellular to periplasm) (GLYC2Ptex)
   Glycerol 2-phosphate [extracellular space] <=> Glycerol 2-phosphate [periplasm]
   Genes: ompC [EcSMS35_2364] or phoE [EcSMS35_0295] or ompF [EcSMS35_2191] or ompN [EcSMS35_1776]

132. Guanosine transport via diffusion (extracellular to periplasm) (GSNtex)
   Guanosine [extracellular space] <=> Guanosine [periplasm]
   Genes: phoE [EcSMS35_0295] or ompF [EcSMS35_2191] or ompN [EcSMS35_1776] or ompC [EcSMS35_2364]

133. L-glutamate transport via diffusion (extracellular to periplasm) (GLUtex)
   L-Glutamate [extracellular space] <=> L-Glutamate [periplasm]
   Genes: phoE [EcSMS35_0295] or ompF [EcSMS35_2191] or ompN [EcSMS35_1776] or ompC [EcSMS35_2364]

134. Glyceraldehyde transport via diffusion (extracellular to periplasm) (GLYALDtex)
   D-Glyceraldehyde [extracellular space] <=> D-Glyceraldehyde [periplasm]
   Genes: phoE [EcSMS35_0295] or ompF [EcSMS35_2191] or ompN [EcSMS35_1776] or ompC [EcSMS35_2364]